Regulator: PLCE1
Type: protein
Organism: Homo sapiens
Identifier: Q9P212
Protein name: 1-phosphatidylinositol 4,5-bisphosphate phosphodiesterase epsilon-1

Targets:
- PLCE1 up-regulates PRKCA (indirect). PMID 12645577
- PLCE1 up-regulates 1,2-diacyl-sn-glycerol (small molecule) by chemical modification. PMID 17251915
- PLCE1 up-regulates HRAS as a guanine nucleotide exchange factor. PMID 11022047